Pathway figure: The crosstalk between PSC and pancreatic cancer cells
Paper: Ping-Pong—Tumor and Host in Pancreatic Cancer Progression. Wei Mu, et al. Front Oncol. 2019;9:1359. PMC6927459, Figure 10
Candidate Homo sapiens genes, from OCR of the figure and alias matching: EGF, TGFB1, SERPINE2, IGF1R, GLS, HIF1A, SLC1A5, SLC16A1, MDH1, ANXA6, LRP1, THBS1, CD44, ABCA1, SLC1A2, CD36

Caption: The crosstalk between PSC and pancreatic cancer cells. (A) Overview of the support provided by aPSC to PaCa survival, expansion and gain in aggressiveness and feedback by the tumor cell, which sustains PSC activation, expansion and matrix protein synthesis. (B) Some of the important components delivered by aPSC toward tumor cells and the initiated changes with a focus on altered metabolism. Glutamate derived from influxed glutamine can replace the TCA cycle to generate citrate, which also can derive from the pyruvate-PDK-Ac-CoA pathway. Lactate, delivered via lactate transporters supports glutamine and glucose generation, GSH upregulation and ROS reduction. Glucose also becomes enriched by glucose transporter in the tumor cell, where PKM2 via NADH and ATP promotes pyruvate generation. After lysosome degradation of aPSC autophagosomes, a plethora of AA, lipids, lipoproteins, sugars, and nucleotides is delivered that in part are taken up by specific receptors, not all being identified so far. Alternatively, autophagosomes are taken up by macropinocytosis, the macropinosome content being delivered after lysosome degradation. Lysosome degradation is also required for the delivery of the aPSC Exo content. Another option is receptor-mediated uptake of selective transmembrane complexes as ANXA6 bound LRP1 and THBS1. The predominant route of transfer from aPSC in PaCa cells is indicated by a color code: red: signaling receptor mediated uptake; blue: delivery or uptake by transporters; vesicle uptake: green; violet: receptor-mediated lipid and lipoprotein uptake; an olive circle encloses for a few of the aPSC-delivered components the pathway, whereby they contribute to the altered metabolism of PaCa cells; others may directly support PaCa survival and aggressiveness. Full name of proteins are listed in . aPSC support PaCa survival, expansion and progression, which to a considerable degree relies on their input of components initiating energy generation by altered metabolic pathways. Despite the focus on PSC-promoted metabolic adaptation of PaCa cells, the presented data cover only a minor part of the present state of knowledge and additional information can be expected by improved proteomic methodologies combined with organoid cultures.
